UDP-N-acetyl-alpha-D-glucosamine biosynthesis in Salmonella typhimurium (strain LT2 / SGSC1412 / ATCC 700720)

Class: Nucleotide-sugar biosynthesis

Sub-pathway: N-acetyl-alpha-D-glucosamine 1-phosphate from alpha-D-glucosamine 6-phosphate (route II)
Step 2 of 2: Bifunctional protein GlmU, gene glmU (STM3862), UniProt Q8ZKX0, EC 2.7.7.23, 2.3.1.157
  alpha-D-glucosamine 1-phosphate + acetyl-CoA = N-acetyl-alpha-D-glucosamine 1-phosphate + CoA + H(+) [RHEA:13725]
  N-acetyl-alpha-D-glucosamine 1-phosphate + UTP + H(+) = UDP-N-acetyl-alpha-D-glucosamine + diphosphate [RHEA:13509]
  Cofactors: Mg(2+)
  Location: Cytoplasm
  Evidence for the pathway: by sequence model

Sub-pathway: UDP-N-acetyl-alpha-D-glucosamine from N-acetyl-alpha-D-glucosamine 1-phosphate
Step 1 of 1: Bifunctional protein GlmU, gene glmU (STM3862), UniProt Q8ZKX0, EC 2.7.7.23, 2.3.1.157
  alpha-D-glucosamine 1-phosphate + acetyl-CoA = N-acetyl-alpha-D-glucosamine 1-phosphate + CoA + H(+) [RHEA:13725]
  N-acetyl-alpha-D-glucosamine 1-phosphate + UTP + H(+) = UDP-N-acetyl-alpha-D-glucosamine + diphosphate [RHEA:13509]
  Cofactors: Mg(2+)
  Location: Cytoplasm
  Evidence for the pathway: by sequence model
